Participants:
- N(6)-(6-O-phospho-D-fructosyl)-L-lysyl-[protein]: GENERIC:15791; reactive part N(6)-(6-O-phospho-D-fructosyl)-L-lysine residue (CHEBI:144588)
- H2O [water]: CHEBI:15377; formula H2O, charge 0; SMILES O
- N(6)-(D-fructosyl)-L-lysyl-[protein]: GENERIC:15451; reactive part N(6)-(D-fructosyl)-L-lysine(1+) residue (CHEBI:143253)
- phosphate [hydrogenphosphate]: CHEBI:43474; formula HO4P, charge -2; SMILES O=P([O-])([O-])O
Reaction SMILES (left to right): *N[C@@H](CCCC[NH2+]CC(=O)[C@@H](O)[C@H](O)[C@H](O)COP(=O)([O-])[O-])C(*)=O.[H]O[H]>>*N[C@@H](CCCC[NH2+]CC(=O)[C@@H](O)[C@H](O)[C@H](O)CO)C(*)=O.O=P([O-])([O-])O
Status: approved, chemically balanced.

Literature: PMID:16670083

These participants make up RHEA:16205: N(6)-(6-O-phospho-D-fructosyl)-L-lysyl-[protein] + H2O = N(6)-(D-fructosyl)-L-lysyl-[protein] + phosphate
